Organism: Homo sapiens
Assembly: Heterohexamer

Components:
RBX1 (E3 ubiquitin-protein ligase RBX1, UniProt P62877), 2 copies
CUL3 (Cullin-3, UniProt Q13618), 2 copies
KLHL9 (Kelch-like protein 9, UniProt Q9P2J3), 2 copies

EC: 2.3.2.32
Reactome: R-HSA-976101
Evidence: biological system reconstruction evidence based on inference from background scientific knowledge used in manual assertion (ECO:0005547)
References: PMID 24959344, PMID 35580799, PMID 29249570, PMID 17543862

Complex: CRL3 E3 ubiquitin ligase complex, KLHL9 variant
Complex Portal accession: CPX-8083
Also called: CRL3-KLHL9 complex; BCR E3 ubiquitin ligase complex, KLHL9 variant

E3 ubiquitin ligase which catalyzes the transfer of ubiquitin from an E2 enzyme to a substrate bound to a substrate receptor by promoting the formation of an isopeptide bond between the Ub carboxy-terminus and specific lysine side chains on the substrate. CRL3-KLHL9 target proteins include the serine/threonine-protein kinase Aurora B (Q96GD4), which as a component of the Chromosomal Passenger complex (CPX-116) ensures chromosome bi-orientation on the mitotic spindle during metaphase by phosphorylating multiple kinetochore components. AURKB also acts as a critical regulator of the assembly and disassembly of type III intermediate filaments, including vimentin and desmin suggesting a role for this complex in skeletal muscle function.

Properties: The cullin protein (CUL3) acts as an assembly factor that provides a scaffold for assembly of a RING box-domain protein (RBX1) and a BTB (Bric-a-brac, Tramtrack, and Broad) domain-containing proteins as substrate receptor. The BTB adaptor domain dimerizes and recruits two CUL3 subunits into the CRL3 complex via an 8 amino acid N-terminal extension sequence of CUL3 which enables binding to the 3-box, a two-helix extension of the BTB domain, in a hydrophobic groove centrally located between the BTB and BACK domains of the adaptor. The BTB-containing proteins typically host a second protein-protein interaction domain, so that a single subunit functions as both adaptor and substrate-recognition module.

Gene Ontology: Cul3-RING ubiquitin ligase complex (GO:0031463); ubiquitin protein ligase activity (GO:0061630); proteasome-mediated ubiquitin-dependent protein catabolic process (GO:0043161); ubiquitin binding (GO:0043130)